Molybdopterin biosynthesis in Cupriavidus taiwanensis (strain DSM 17343 / BCRC 17206 / CCUG 44338 / CIP 107171 / LMG 19424 / R1) (Ralstonia taiwanensis (strain LMG 19424))

Class: Cofactor biosynthesis

Member: Cyclic pyranopterin monophosphate synthase, gene moaC (RALTA_A0509), UniProt B2AHC7, EC 4.6.1.17
  (8S)-3',8-cyclo-7,8-dihydroguanosine 5'-triphosphate = cyclic pyranopterin phosphate + diphosphate [RHEA:49580]
  Function: Catalyzes the conversion of (8S)-3',8-cyclo-7,8-dihydroguanosine 5'-triphosphate to cyclic pyranopterin monophosphate (cPMP).
  Evidence for the pathway: by sequence model
